Pathway figure: Triterpene biosynthetic pathway in ginseng
Paper: Increase in the Contents of Ginsenosides in Raw Ginseng Roots in Response to Exposure to 450 and 470 nm Light from Light-Emitting Diodes. Sang Un Park, et al. J Ginseng Res. 2012 Apr;36(2):198-204. PMC3659579, Fig. 1
Automatic matches of the figure's words to Homo sapiens gene names (unchecked): SAT1

Caption: Triterpene biosynthetic pathway in ginseng. FPS, farnesyl diphosphate synthase; SQS, squalene synthase; SQE, squalene epoxidase; CAS, cycloartenol synthase; AS, β-amyrin synthase; DS, dammarenediol-II synthase.
